Candidate Homo sapiens genes, from OCR of the figure and alias matching: MOCOS

Caption: Proposed biosynthetic pathway of ABA after zeaxanthin, with positions of steps blocked in some ABA biosynthetic mutants indicated. Also shown are the major inactivation products of ABA (phaseic acid, dihydrophaseic acid, and the glucose ester of ABA) and the minor metabolites (ABA-diols, 7′-hydroxy-ABA, ABA-1′-glucoside, and glucose esters and glucosides of PA and DPA).
Paper: Abscisic Acid Biosynthesis and Response. Ruth R. Finkelstein, et al. Arabidopsis Book. 2002;1:e0058. PMC3243367, F2
Pathway figure: Proposed biosynthetic pathway of ABA after zeaxanthin, with positions of steps blocked in some ABA biosynthetic mutants indicated
